Fads2 (MGI:MGI:1930079)
GO-CAM causal activity model. Organism: Mus musculus.

Annotated activities:
- Fads2 has stearoyl-CoA 9-desaturase activity [PMID 9867867]
Other statements:
- Fads2 (located in membrane) [PMID 9867867]